Current working model of the broad-spectrum O-linked glycosylation pathway expressed in N
Disrupted Synthesis of a Di-N-acetylated Sugar Perturbs Mature Glycoform Structure and Microheterogeneity in the O-Linked Protein Glycosylation System of Neisseria elongata subsp. glycolytica. Nelson Wang, et al. J Bacteriol. 2019 Jan 1;201(1):e00522-18. PMC6287464, F6

Current working model of the broad-spectrum O-linked glycosylation pathway expressed in N. elongata subsp. glycolytica. The findings discussed in this paper show that PglJ, PglK, PglM, and PglN are all required for the biosynthesis of UDP-GlcNAc(3NAc)A. The PglG glycosyltransferase uses this as a donor to extend the disaccharide chain. A yet-to-be-identified glycosyltransferase (Pgl?) transfers the final HexNAc onto the terminal position to generate the tetrasaccharide, which then gets flipped by PglF into the periplasm. The PglO oligosaccharyltransferase transfers the glycan onto glycoproteins.

Automatic matches of the figure's words to Homo sapiens gene names (unchecked): SDHD, PPOX
